Data on one enzyme class from the literature (BRENDA)
Reaction: exonucleolytic cleavage to nucleoside 3'-phosphates

Ohtaka, Y.; Uchida, K.; Sakai, T. Purification and properties of ribonuclease from yeast (1963), J. Biochem., 54, 322-327.
Organisms: Saccharomyces cerevisiae
Reaction and mechanism: exonucleolytic cleavage to nucleoside 3'-phosphates (exonucleolytic cleavage)
Natural substrates and products: ribonucleic acid + H2O -> 3'-phosphomononucleotides (exonucleolytic cleavage)
Substrates and products: not: DNA, diphenylphosphate, 2',3'-cyclic nucleotides; ribonucleic acid + H2O -> 3'-phosphomononucleotides (exonucleolytic cleavage; product: 3'-AMP, 3'-GMP, 3'-UMP, 3'-CMP)
Metals and ions: KCl (slight activation); KH2PO4 (10-80% activation at various concentrations); Na2SO4 (slight activation); NaCl (slight activation)
Activators (+): EDTA (slight activation)
Inhibitors (-): Cd2+ (100% inhibition by 0.01 M CdCl2); Co2+ (100% inhibition by 0.01 M CoCl2); Cu2+ (50% inhibition by 1 mM CuSO4); glutathione (95% inhibition by 0.01 M); Mn2+ (20% of maximal activity); Zn2+ (100% inhibition by 0.1 mM ZnSO4, reversible by addition of 1 mM EDTA, sodium citrate and histidine, not by glycine, arginine, agmatine and sodium acetate even at 0.01 M)
Source tissue: released from pressed cells
pH optimum: 7.5
pH range: 4.5-9 (Ph 4.5: about 15% of maximum activity, pH 9.0: about 50% of maximum activity)
Temperature optimum: 50 °C (30 min reaction time)
Temperature range: 35-65 °C (less than 15% of maximum activity above and below)
Thermal stability: 40 °C (several h under toluene, pH 7.5)
Storage: 4°C, under toluene, pH 7.5, several weeks, little loss of activity

Nakao, Y.; Lee, S.Y.; Halvorson, H.O.; Bock, R.M. The ribonucleases of yeast. I. Properties and variability of ribonucleases (1968), Biochim. Biophys. Acta, 151, 114-125.
Organisms: Saccharomyces fragilis x Saccharomyces dobzhanski
Reaction and mechanism: exonucleolytic cleavage to nucleoside 3'-phosphates (exonucleolytic cleavage)
Natural substrates and products: ribonucleic acid + H2O -> 3'-phosphomononucleotides (exonucleolytic cleavage)
Substrates and products: polyadenylic acid + H2O -> 3'-AMP; polyuridylic acid + H2O -> 3'-UMP; ribonucleic acid + H2O -> 3'-phosphomononucleotides (exonucleolytic cleavage; product: 3'-AMP, 3'-GMP, 3'-UMP, 3'-CMP)
Inhibitors (-): Polyvinyl sulfate (70% of maximal activity with 50 microg/ml, 10% of maximal activity with 100 microg/ml); spermidine (slight inhibition: 80% of maximal activity with 0.01 M); Zn2+ (100% inhibition by 0.02 M ZnSO4)
Localisation: ribosome
Source tissue: released from disrupted cells
pH optimum: 7 (nuclease obtained from stationary or exponentially growing cells)
pH range: 5-8

Ogata, K.; Song, S.; Yamada, H. Studies on extracellular ribonuclease from yeast. Part I. Purification and physico-chemical properties of RNase from Rhodotorula glutinis (1971), Agric. Biol. Chem., 35, 58-64.
Organisms: Rhodotorula glutinis
Reaction and mechanism: exonucleolytic cleavage to nucleoside 3'-phosphates (exonucleolytic cleavage)
Natural substrates and products: ribonucleic acid + H2O -> 3'-phosphomononucleotides (exonucleolytic cleavage)
Substrates and products: ribonucleic acid + H2O -> 3'-phosphomononucleotides (exonucleolytic cleavage; product: 3'-AMP, 3'-GMP, 3'-UMP, 3'-CMP)
Localisation: extracellular
Source tissue: culture medium
Molecular weight: 56000 Da (sedimentation equilibrium method); 58900 Da (sedimentation diffusion method)

Blank, A.; Dekker, C.A. Ribonuclease U4 from Ustilago sphaerogena. Purification and physical properties (1972), Biochemistry, 11, 3956-3962.
Organisms: Ustilago sphaerogena
Reaction and mechanism: exonucleolytic cleavage to nucleoside 3'-phosphates (exonucleolytic cleavage)
Natural substrates and products: ribonucleic acid + H2O -> 3'-phosphomononucleotides (exonucleolytic cleavage)
Substrates and products: ribonucleic acid + H2O -> 3'-phosphomononucleotides (exonucleolytic cleavage; product: 3'-AMP, 3'-GMP, 3'-UMP, 3'-CMP)
Source tissue: culture medium
Molecular weight: 20000-23000 Da (gel filtration); 20000-23000 Da (207000 for RNase U4A, 21300 for RNase U4B, 22100 RNase U4C); 26000-29000 Da (equilibrium ultracentrifugation); 26000-29000 Da (29500 for RNase U4A, 26900 for RNase U4B, 20000for RNase U4C)

Blank, A.; Dekker, C.A. Ribonuclease U4. Novel phosphotransferases catalyzing exonucleolytic degradation of ribonucleic acid (1972), Biochemistry, 11, 3962-3970.
Organisms: Ustilago sphaerogena
Reaction and mechanism: exonucleolytic cleavage to nucleoside 3'-phosphates (exonucleolytic cleavage)
Natural substrates and products: ribonucleic acid + H2O -> 3'-phosphomononucleotides (exonucleolytic cleavage)
Substrates and products: only slight degradation of denaturated DNA, p-nitrophenyl phosphate, bis(p-nitrophenyl)phosphate; ribonucleic acid + H2O -> 3'-phosphomononucleotides (exonucleolytic cleavage; product: 3'-AMP, 3'-GMP, 3'-UMP, 3'-CMP); ribonucleic acid + H2O -> 3'-phosphomononucleotides (exonucleolytic cleavage; product: 2',3' cyclic mononucleotides)
Source tissue: culture medium
pH optimum: 6-7 (U4A: 7.0); 6-7 (U4C: 6.0); 6-7 (U4B: 6.5)
pH range: 5-8 (0.04 M sodium phosphate buffer)

Gomes, E.; Serzedello, A. Partial purification and some properties of a T2 ribonuclease from Aspergillus flaviceps (1996), Microbios, 87, 227-237.
Organisms: Aspergillus flavipes
Reaction and mechanism: exonucleolytic cleavage to nucleoside 3'-phosphates exonucleolytic cleavage
Substrates and products: ribonucleic acid + H2O exonucleolytic cleavage; products: 3'-phosphomononucleotides no base specificity; ribonucleic acid + H2O exonucleolytic cleavage; products: 3'-phosphomononucleotides preference for 3'-AMP
Activators (+): EDTA 120% of maximal activity with 1 mM
Inhibitors (-): Ag+ no activity at 1 mM AgNO3; Ba2+ 85% of maximal activity at 1 mM BaCl2; Cd2+ 75% of maximal activity at 1 mM CdCl2; Co2+ 82% of maximal activity at 1 mM CoCl2; Cu2+ 63% of maximal activity at 1 mM CuSO4; Fe3+ 41% of maximal activity at 1 mM FeCl3; Hg2+ no activity at 1 mM HgCl2; Mn2+ 85% of maximal activity at 1 mM MnSO4; Zn2+ 55% of maximal activity at 1 mM ZnCl2
Molecular weight: 40000
Temperature optimum: 50 55 sodium acetate buffer at pH 4.0
Purification: partial purification
Specific activity (µmol/min/mg): 11.3 179fold partial purification
Temperature Stability [°C]: 60 remaining activity after heating at 60°C for 90 min at pH 5.4 30%, at pH 7.0 40%, at pH 9.0 50%
pH Optimum: 4 4.25 0.25 M sodium acetate buffer
pH Range: 3 9 50% of activity near pH 5.0

Shetty, J.K.; Weaver, R.C.; Kinsella, J.E. A rapid method for the isolation of ribonuclease from yeast (Saccharomyces carlsbergensis) (1980), Biochem. J., 189, 363-366.
Organisms: Saccharomyces pastorianus
Reaction and mechanism: exonucleolytic cleavage to nucleoside 3'-phosphates (exonucleolytic cleavage)
Natural substrates and products: ribonucleic acid + H2O -> 3'-phosphomononucleotides (exonucleolytic cleavage)
Substrates and products: ribonucleic acid + H2O -> 3'-phosphomononucleotides (exonucleolytic cleavage; product: no base specificity); ribonucleic acid + H2O -> 3'-phosphomononucleotides (exonucleolytic cleavage; product: 3'-AMP, 3'-GMP, 3'-UMP, 3'-CMP)
Activators (+): EDTA (1 mM: inhibition of intracellular proteolytic proteins during the incubation of disrupted yeast cells for RNA hydrolysis); phenylmethanesulfonyl fluoride (0.1 mM: inhibition of intracellular proteolytic proteins during the incubation of disrupted yeast cells for RNA hydrolysis)
Source tissue: released from disrupted cells
pH optimum: 6
Temperature optimum: 52 °C

Shetty, J.K.; Weaver, R.C.; Kinsella, J.E. Ribonuclease isolated from yeast (Saccharomyces carlsbergensis): characterization and properties (1981), Biotechnol. Bioeng., 23, 953-964.
Organisms: Saccharomyces pastorianus
Reaction and mechanism: exonucleolytic cleavage to nucleoside 3'-phosphates (exonucleolytic cleavage)
Natural substrates and products: ribonucleic acid + H2O -> 3'-phosphomononucleotides (exonucleolytic cleavage)
Substrates and products: ribonucleic acid + H2O -> 3'-phosphomononucleotides (exonucleolytic cleavage; product: 3'-AMP, 3'-GMP, 3'-UMP, 3'-CMP)
Metals and ions: KCl (125% of activity at 0.05 M, 138% at 0.5 M); NaCl (112% of activity at 0.05 M, 125% at 0.5 M)
Inhibitors (-): 1,4-dithiothreitol (50% loss of activity at 5 mM, 75% at 10 mM); Ca2+ (77% of activity at 1 mM CaCl2, 73% at 10 mM); Cu2+ (73% of activity at 1 mM CuCl2, no activity at 10 mM); Fe2+ (76% of activity at 1 mM FeCl2, 46% at 10 mM); Mg2+ (91% of activity at 1 mM MgCl2, 77% at 10 mM); tryptophan residues and disulfide bonds required for activity; N-bromosuccinimide
pH optimum: 6
Temperature optimum: 52 °C
pH stability: 5-10 (at 2°C); 5-10 (at 40°C: inactivation rate at pH 10 markedly higher than at pH 4.1, 6.3 and 8.6)
Thermal stability: NaCl and KCl might protect from heat denaturation at 52°C; 50 °C (10 min, less than 10% loss of activity); 70 °C (2 min, complete inactivation)
Oxidation stability: disulfide bonds required for activity
Application: nutrition (possibility for reducing nucleic acid content in yeast protein used in human food)

Inada, Y.; Watanabe, H.; Ohgi, K.; Irie, M. Isolation, characterization, and primary structure of a base non-specific and adenylic acid preferential ribonuclease with higher specific activity from Trichoderma viride (1991), J. Biochem., 110, 896-904.
Organisms: Trichoderma viride
Reaction and mechanism: exonucleolytic cleavage to nucleoside 3'-phosphates (exonucleolytic cleavage)
Natural substrates and products: ribonucleic acid + H2O -> 3'-phosphomononucleotides (exonucleolytic cleavage)
Substrates and products: ribonucleic acid + H2O -> 3'-phosphomononucleotides (exonucleolytic cleavage; product: 3'-AMP, 3'-GMP, 3'-UMP, 3'-CMP); ribonucleic acid + H2O -> 3'-phosphomononucleotides (exonucleolytic cleavage; product: nucleotide release including 2',3'-cyclic nucloetides in decreasing order 3'-AMP, 3'-GMP, 3'-UMP, 3'-CMP); ribonucleic acid + H2O -> 3'-phosphomononucleotides (exonucleolytic cleavage; product: preference for 3'-AMP)
Inhibitors (-): Cu2+ (inhibition with 1 mM); Zn2+ (inhibition with 1 mM)
Source tissue: commercial preparation
Molecular weight: 27500 Da
pH optimum: 4.5 (with yeast RNA as substrate)
Temperature optimum: 55 °C (with yeast RNA as substrate)
pH stability: 4-10 (at pH 8 stable up to at least 50°C, inactivation at higher temperatures); 4-10 (stable at 37°C for 1 h)
Thermal stability: 80 °C (almost no activity)
Application: analysis (knowledge of amino acid sequences are useful for phylogenetic studies of several fungi)

Nakashima, A.; Yoshida, M.; Nakayama, K.; Kato-Furuno, A.; Ueno, M.; Ushimaru, T.; Uritani, M. Genes for a nuclease and a protease are involved in the drastic decrease in cellular RNA amount in fission yeast cells during nitrogen starvation (2002), J. Biochem., 131, 391-398.
Organisms: Schizosaccharomyces pombe
Natural substrates and products: RNA + H2O -> nucleoside 3'-phosphates
Substrates and products: DNA + H2O -> deoxynucleoside 3'-phosphates (pUC18 or pSP1); the enzyme is not essential for degradation of 26S and 17S rRNA; RNA + H2O -> nucleoside 3'-phosphates (total RNA from Schizosaccharomyces pombe)
Metals and ions: Mg2+
Activators (+): enzyme is induced during nitrogen starvation; protease isp6+ (strongly dependent on, gene isp6+ encodes a protease, which is involved in RNA-degrading enzyme activity, an isp6+-deficient mutant is also devoid of RNA-degrading enzyme activity)
Inhibitors (-): EDTA (recoverage by either Mg2+, Cl-, or CaCl2)
Localisation: mitochondrion; soluble
Variants: construction of a enzyme null-mutant pnu1DELTA, pnu1+ is dispensable for mitochondrial function and not essential for cell growth
Subunits: x * 38000, SDS-PAGE
Molecular weight: 38000 Da (x * 38000, SDS-PAGE)
pH optimum: 7.6 (assay at)
Temperature optimum: 30 °C (assay at)
Cloning: overexpression of wild-type enzyme in Schizosaccharomyces pombe
Purification: recombinant wild-type enzyme from overexpressing cells

Dziembowski, A.; Piwowarski, J.; Hoser, R.; Minczuk, M.; Dmochowska, A.; Siep, M.; van der Spek, H.; Grivell, L.; Stepien, P.P. The yeast degradosome. Its composition, interplay between RNA helicase and RNase activities and the role in mitochondrial RNA metabolism (2003), J. Biol. Chem., 278, 1603-1611.
Organisms: Saccharomyces cerevisiae
Reaction and mechanism: exonucleolytic cleavage to nucleoside 3'-phosphates (conserved Tyr814 is involved in catalysis and is essential for enzyme Dssp1 function and mitochondrial biogenesis)
Natural substrates and products: enzyme is part of the RNA degrading enzyme complex in mitochondria, the degradosome, which is a central part of a mitochondrial RNA surveillance system responsible for degradation of aberrant and unprocessed RNAs
Substrates and products: enzyme is part of the RNA degrading enzyme complex, the degradosome, in mitochondria, consisting of a RNA helicase and a RNase activity, the former being essential for exoribonuclease activity of the complex, the degradosome is not involved in tRNA processing; RNA + H2O -> nucleoside 3'-phosphates (mitochondrial mRNA and rRNA)
Metals and ions: Mg2+
Localisation: mitochondrion
Variants: Y814S (point mutation in Dssp1, mutant strain is respiratory incompetent with very unstable mitochondrial genomes)
Subunits: enzyme is part of the RNA degrading enzyme complex, the degradosome, in mitochondria, consisting of 2 large subunits Dssp1 and Suv3p, a RNA helicase and a RNase activity, the former being essential for exoribonuclease activity of the complex
pH optimum: 8 (RNA helicase assay at)
Temperature optimum: 30 °C (RNA helicase assay at)
Cloning: expression of wild-type and mutants in different yeast strains
Purification: recombinant degradosome from Saccharomyces cerevisiae W303 strain derivatives

Zhao, J.; Fleet, G.H. Degradation of RNA during the autolysis of Saccharomyces cerevisiae produces predominantly ribonucleotides (2005), J. Ind. Microbiol. Biotechnol., 32, 415-423.
Organisms: Saccharomyces cerevisiae
Natural substrates and products: degradation of mitochondrial RNA to oligonucleoside 3'-phosphates after autolysis of the cells
Substrates and products: degradation of mitochondrial RNA to oligonucleoside 3'-phosphates after autolysis of the cells, determination of product compositions at different conditions, overview
pH optimum: 5.6 (assay at)
pH range: 4-7 (the pH does not much influence the RNA degradation activity)
Temperature optimum: 40 °C (about)
Temperature range: 30-60 °C (the composition of RNA degradation products varies with autolysis temperature, overview)

Piwowarski, J.; Dziembowski, A.; Dmochowska, A.; Minczuk, M.; Tomecki, R.; Gewartowski, K.; Stepien, P.P. RNA degradation in yeast and human mitochondria (2004), Toxicol. Mech. Methods, 14, 53-57.
Organisms: Saccharomyces cerevisiae
Natural substrates and products: the enzyme is responsible for RNA turnover and degradation in mitochondria, mechanism of the degradosome acting from 3' to 5', overview
Localisation: mitochondrion
Subunits: the enzyme is part of the mitochondrial degradosome

Lu, J.; Esberg, A.; Huang, B.; Bystroem, A.S. Kluyveromyces lactis gamma-toxin, a ribonuclease that recognizes the anticodon stem loop of tRNA (2008), Nucleic Acids Res., 36, 1072-1080.
Organisms: Kluyveromyces lactis
Substrates and products: RNA + H2O -> nucleoside 3'-phosphate + ? (in vitro transcribed tRNAGlu3 UUC, tRNAGIn UUG and tRNALys UUU are substrates, stable anticodon stem and the anticodon loop are the minimal requirements for cleavage, synthetic minihelix RNA corresponding to the anticodon stem loop of the natural substrate tRNAGlu3 mcm5s2UUC is cleaved at the same position as the natural substrate. In ASLGlu3 UUC, the nucleotides U34U35C36A37C38 are required for optimal gamma-toxin cleavage, whereas a purine at position 32 or a G in position 33 dramatically reduces the cleavage of the anticodon stem loop)
Activators (+): strong stimulatory effects of the mcm5 group, weak positive effect of the s2 group and a negative effect of the bacterial 5-methylaminomethyl group; Trimethylamine N-oxide (enhances cleavage of unmodified tRNA and anticodon stem loops by gamma-toxin-GST)
Storage: -20°C, 50% glycerol, stable for 12 months
Cloning: gamma-toxin-GST expressed in Escherichia coli BL21(DE3)

Enzyme: EC 3.1.14.1: yeast ribonuclease.
Class: Hydrolases > Acting on ester bonds > Exoribonucleases producing 3'-phosphomonoesters
Synonyms: RNA-depolymerase, RNase, ribonuclease U4, Afl II ribonuclease, RNase Trv, Gamma-toxin, RNA-degrading enzyme, nuclease 1, yeast mitochondrial degradosome, mtEXO, tRNA endonuclease
Ogata 1971, Names used: RNA-depolymerase; RNase
Blank 1972a, Protein: separable components RNase U4A, U4B, U4C
Blank 1972a, Names used: ribonuclease U4
Blank 1972b, Protein: separable components RNase U4A, U4B, U4C
Blank 1972b, Names used: ribonuclease U4
Gomes 1996, Names used: Afl II ribonuclease
Shetty 1980, Names used: RNase
Shetty 1981, Names used: RNase
Inada 1991, Names used: RNase Trv (belongs to the RNase T2 family)
Nakashima 2002, Protein: gene pnu1+
Nakashima 2002, Names used: nuclease 1; RNA-degrading enzyme
Dziembowski 2003, Names used: mtEXO; yeast mitochondrial degradosome
Zhao 2005, Names used: RNase
Lu 2008, Names used: Gamma-toxin; tRNA endonuclease